ABCB1
Type: protein
Organism: Homo sapiens
Identifier: P08183
Protein name: ATP-dependent translocase ABCB1

Curated causal relations that act on it:
1. PIM1 (Serine/threonine-protein kinase pim-1) up-regulates the activity of ABCB1 by dephosphorylation at Ser683 (QAQDRKLsTKEALDE).
  Evidence (PMID 24333728; Homo sapiens, HEK-293 cell): Protein phosphatase complex PP5/PPP2R3C dephosphorylates P-glycoprotein/ABCB1 and down-regulates the expression and function P-gp is known to be phosphorylated at Ser667, Ser671, and Ser683 by PKA; at Ser661, Ser667, and Ser671 by PKC; and at Ser683 by Pim-1 simultaneous expression of PP5 and PPP2R3C reduced the phosphorylation detected by the antibodies that specifically recognize serine/threonine phosphorylated by PKA or serine phosphorylated by PKC. These results suggest that the PP5/PPP2R3C complex dephosphorylates PKA- and PKC-phosphorylated serine residues on P-gp
2. PKA (protein family: PRKACA, PRKACG, PRKACB) up-regulates the activity of ABCB1 by dephosphorylation at Ser667 (SSLIRKRsTRRSVRG), Ser671 (RKRSTRRsVRGSQAQ), Ser683 (QAQDRKLsTKEALDE).
  Evidence (PMID 24333728; Homo sapiens, HEK-293 cell): Protein phosphatase complex PP5/PPP2R3C dephosphorylates P-glycoprotein/ABCB1 and down-regulates the expression and function P-gp is known to be phosphorylated at Ser667, Ser671, and Ser683 by PKA; at Ser661, Ser667, and Ser671 by PKC; and at Ser683 by Pim-1 simultaneous expression of PP5 and PPP2R3C reduced the phosphorylation detected by the antibodies that specifically recognize serine/threonine phosphorylated by PKA or serine phosphorylated by PKC. These results suggest that the PP5/PPP2R3C complex dephosphorylates PKA- and PKC-phosphorylated serine residues on P-gp
3. PKC (protein family: PRKCG, PRKCB, PRKCA, PRKCH, PRKCI, PRKCE, PRKCQ, PRKCZ, PRKCD) up-regulates the activity of ABCB1 by dephosphorylation at Ser671 (RKRSTRRsVRGSQAQ), Ser661 (SSNDSRSsLIRKRST), Ser667 (SSLIRKRsTRRSVRG).
  Evidence (PMID 24333728; Homo sapiens, HEK-293 cell): Protein phosphatase complex PP5/PPP2R3C dephosphorylates P-glycoprotein/ABCB1 and down-regulates the expression and function P-gp is known to be phosphorylated at Ser667, Ser671, and Ser683 by PKA; at Ser661, Ser667, and Ser671 by PKC; and at Ser683 by Pim-1 simultaneous expression of PP5 and PPP2R3C reduced the phosphorylation detected by the antibodies that specifically recognize serine/threonine phosphorylated by PKA or serine phosphorylated by PKC. These results suggest that the PP5/PPP2R3C complex dephosphorylates PKA- and PKC-phosphorylated serine residues on P-gp
4. FZD7 (Frizzled-7) increases the expression of ABCB1 by post transcriptional regulation (indirect).
  Evidence (PMID 24018051; Homo sapiens, BEL-7402 cell): Knockdown of FZD7 led to decrease the expressions of the MDR1 mRNA and P-gp protein, indicating that FZD7 is involved in the regulation of multidrug resistance in HCC.
5. CEBPB (CCAAT/enhancer-binding protein beta) increases the expression of ABCB1 by transcriptional regulation (indirect).
  Evidence (PMID 15044620; Homo sapiens, MCF-7 cell): C/EBPbeta activates the endogenous MDR1 gene of MCF-7 cells, and this activation was associated with a novel C/EBPbeta interaction region within the proximal MDR1 promoter (-128 to -75).
6. DCTPP1 (dCTP pyrophosphatase 1) increases the expression of ABCB1 by transcriptional regulation (indirect).
  Evidence (PMID 27612427; Homo sapiens, BGC-823 cell): DCTPP1 attenuates the sensitivity of human gastric cancer cells to 5-fluorouracil by up-regulating MDR1 expression epigenetically; Moreover, low expression of DCTPP1 led to the increase in intracellular 5-methyl-dCTP, which was strongly associated with the promoter hyper-methylation, leading to the subsequent low-expression of MDR1 and the increased intracellular accumulation of 5-FU in DCTPP1-knockdown BGC-823 cells. These results provide new insights into the roles of DCTPP1 as a chemosensitizer in clinical application.
7. E2F1 (Transcription factor E2F1) increases the expression of ABCB1 by transcriptional regulation (indirect).
  Evidence (PMID 23542036; Homo sapiens): We show here that EAPP stimulates the MDR1 promoter resulting in higher PGP levels. Independently of EAPP, E2F1 also increases the activity of the MDR1 promoter.
8. EAPP (E2F-associated phosphoprotein) increases the expression of ABCB1 by transcriptional regulation (indirect).
  Evidence (PMID 23542036; Homo sapiens): We show here that EAPP stimulates the MDR1 promoter resulting in higher PGP levels. Independently of EAPP, E2F1 also increases the activity of the MDR1 promoter.
9. EGR1 (Early growth response protein 1) increases the expression of ABCB1 by transcriptional regulation (indirect).
  Evidence (PMID 7565762; Homo sapiens, hematopoietic cell): TPA induced EGR1 binding to the -69/+20 promoter sequences over a time course which correlated with increased MDR1 promoter activity and increased steady-state MDR1 RNA levels. These data suggest a role for EGR1 in modulating MDR1 promoter activity in hematopoietic cells.
10. ETS1 (Protein C-ets-1) increases the expression of ABCB1 by transcriptional regulation (indirect).
  Evidence (PMID 20392592; Homo sapiens): High ETS1 expression levels in all resistant MCF-7 sublines may lead to the upregulation of the transcription of MDR1 gene.
11. HIF1A (Hypoxia-inducible factor 1-alpha) increases the expression of ABCB1 by transcriptional regulation (indirect).
  Evidence (PMID 12067980; Homo sapiens, microvascular endothelial cell): Examination of the MDR1 gene identified a binding site for hypoxia inducible factor-1 (HIF-1), and inhibition of HIF-1 expression by antisense oligonucleotides resulted in significant inhibition of hypoxia-inducible MDR1 expression and a nearly complete loss of basal MDR1 expression.
12. JUN (Transcription factor Jun) increases the expression of ABCB1 by transcriptional regulation (indirect).
  Evidence (PMID 10369069; Homo sapiens, MCF-7 cell): Co-transfection of WT cells with a c-jun expression vector and either of the AP-1 luciferase constructs demonstrated that c-jun could activate gene expression from both the consensus and the MDR1 AP-1 sites in a dose dependent manner.
13. NR1I2 (Nuclear receptor subfamily 1 group I member 2) increases the expression of ABCB1 by transcriptional regulation (indirect).
  Evidence (PMID 18540626; Homo sapiens, intestinal cell line): Among approximately 40 kinds of phytochemicals, tangeretin and ginkgolides A and B markedly induced the PXR-dependent transcriptional activity and also the activity of the human MDR1 promoter. The expression levels of MDR1 mRNA as well as of CYP3A4 mRNA, another gene regulated by PXR, were significantly increased by these phytochemicals.
14. NfKb-p65/p50 (complex: NFKB1, RELA) increases the expression of ABCB1 by transcriptional regulation (indirect).
  Evidence (PMID 19763573; Homo sapiens): PSC833, cyclosporine analogue, downregulates MDR1 expression by activating JNK/c-Jun/AP-1 and suppressing NF-kappaB.
15. POLR1H (DNA-directed RNA polymerase I subunit RPA12) increases the expression of ABCB1 by transcriptional regulation (indirect).
  Evidence (PMID 16373708; Homo sapiens): ZNRD1 could significantly up-regulate the expression of P-gp, Bcl-2, and the transcription of the MDR1 gene but not alter the expression of MDR-associated protein, glutathione S-transferase activity, or intracellular glutathione content in leukemia cells.
16. SIRT1 (NAD-dependent protein deacetylase sirtuin-1) increases the expression of ABCB1 by transcriptional regulation (indirect).
  Evidence (PMID 20713551; Homo sapiens, MCF-7 cell): Overexpression of SIRT1 enhanced both FoxO reporter activity and nuclear levels of FoxO1. Protein expression of MDR1 and gene transcriptional activity were also up-regulated by SIRT1 overexpression.
17. SP1 (Transcription factor Sp1) increases the expression of ABCB1 by transcriptional regulation (indirect).
  Evidence (PMID 10644769; Homo sapiens): these results indicate a role for both NF-Y and Sp1 in the transcriptional activation of the MDR1 gene by genotoxic stress, and indicate that YB-1, if involved, is not sufficient to mediate this activation.
18. TCF4 (Transcription factor 4) increases the expression of ABCB1 by transcriptional regulation (indirect).
  Evidence (PMID 20459685; Homo sapiens): Cd2+ reduced the interaction of beta-catenin with AJ components (E-cadherin, alpha-catenin) and increased binding to the transcription factor TCF4 of the Wnt pathway, which was upregulated and translocated to the nucleus. While Wnt target genes (c-Myc, cyclin D1 and ABCB1) were up-regulated by Cd2+, electromobility shift assays showed increased TCF4 binding to cyclin D1 and ABCB1 promoter sequences with Cd2+. Overexpression of wild-type and mutant TCF4 confirmed Cd2+-induced Wnt signaling.
19. YBX1 (Y-box-binding protein 1) increases the expression of ABCB1 by transcriptional regulation (indirect).
  Evidence (PMID 10644769; Homo sapiens): these results indicate a role for both NF-Y and Sp1 in the transcriptional activation of the MDR1 gene by genotoxic stress, and indicate that YB-1, if involved, is not sufficient to mediate this activation.
20. FBXO21 (F-box only protein 21) destabilizes ABCB1 by binding.
  Evidence (PMID 26299618; in vitro): Here we demonstrate that a ubiquitin E3-ligase, FBXO21, targets the multidrug resistance transporter, ABCB1, also known as P-glycoprotein (P-gp), for proteasomal degradation.Purified in vitro translated FLAG-tagged P-gp along with E2 (UbcH5c), E3 ligase FBXO21, Cul1, Skp1, Roc1 purified from Sf-9 insect cells were incubated in vitro.
21. regorafenib (chemical) down-regulates the activity of ABCB1 by chemical inhibition.
  Evidence (PMID 26254357; Homo sapiens): It is suggested that in vitro, regorafenib is an inhibitor of ABCB1 and ABCG2, but not a substrate, and that its active metabolites, M2 (N-Oxide metabolite) and M5 (N-Oxide/N-desmethyl metabolite), are substrates of ABCB1 and ABCG2
22. PPP5C (Serine/threonine-protein phosphatase 5) down-regulates the activity of ABCB1 by dephosphorylation at Ser667 (SSLIRKRsTRRSVRG), Ser671 (RKRSTRRsVRGSQAQ), Ser661 (SSNDSRSsLIRKRST).
  Evidence (PMID 24333728; Homo sapiens, HEK-293 cell): Protein phosphatase complex PP5/PPP2R3C dephosphorylates P-glycoprotein/ABCB1 and down-regulates the expression and function P-gp is known to be phosphorylated at Ser667, Ser671, and Ser683 by PKA; at Ser661, Ser667, and Ser671 by PKC; and at Ser683 by Pim-1 simultaneous expression of PP5 and PPP2R3C reduced the phosphorylation detected by the antibodies that specifically recognize serine/threonine phosphorylated by PKA or serine phosphorylated by PKC. These results suggest that the PP5/PPP2R3C complex dephosphorylates PKA- and PKC-phosphorylated serine residues on P-gp
23. Cullin 1-RBX1-Skp1 (complex: RBX1, SKP1, CUL1) destabilizes ABCB1 by polyubiquitination.
  Evidence (PMID 26299618; in vitro): Here we demonstrate that a ubiquitin E3-ligase, FBXO21, targets the multidrug resistance transporter, ABCB1, also known as P-glycoprotein (P-gp), for proteasomal degradation.Purified in vitro translated FLAG-tagged P-gp along with E2 (UbcH5c), E3 ligase FBXO21, Cul1, Skp1, Roc1 purified from Sf-9 insect cells were incubated in vitro.
24. hsa-miR-124-5p (microRNA) represses the expression of ABCB1 by post transcriptional regulation (indirect).
  Evidence (PMID 25861751; Homo sapiens, Caki-2 cell): The current study showed that miR-124 was downregulated in vinblastine- and doxorubicin-resistant renal cancer cells, accompanied by increased levels of FZD5 and P-gp.   Meanwhile, miR-124 targeted FZD5 and abolished its presentation
25. HDAC1 (Histone deacetylase 1) represses the expression of ABCB1 by transcriptional regulation (indirect).
  Evidence (PMID 20037778; Homo sapiens, MCF-7/adr cell): we find UHRF1 plays an important role in inhibiting MDR1 promoter activity by directly binding to the MDR1 promoter. Overexpression of UHRF1 in NCI/ADR-RES cells can induce deacetylation of histones H3 and H4 on the MDR1 promoter, which is facilitated by recruitment of HDAC1 to the MDR1 promoter.
26. MECP2 (Methyl-CpG-binding protein 2) represses the expression of ABCB1 by transcriptional regulation (indirect).
  Evidence (PMID 11865062): We have established that methyl-CpG binding protein 2 (MeCP2) is involved in methylation-dependent silencing of human MDR1 in cells that lack the known transcriptional repressors MBD2 and MBD3. In the repressed state the MDR1 promoter is methylated and assembled into chromatin enriched with MeCP2 and deacetylated histone. TSA induced significant acetylation of histones H3 and H4 but did not activate transcription. 5aC induced DNA demethylation, leading to the release of MeCP2, promoter acetylation, and partial relief of repression
27. MYCN (N-myc proto-oncogene protein) represses the expression of ABCB1 by transcriptional regulation (indirect).
  Evidence (PMID 7923112; Homo sapiens, SH-SY5Y cell, BE(2)-M17 cell): Decreased expression of the N-myc oncogene in neuroblastoma cell lines SH-SY5Y and BE(2)-C, following treatment with retinoic acid, was paralleled by down-regulation of MRP gene expression, contrasting with increased expression of the MDR1 gene.
28. TP53 (Cellular tumor antigen p53) represses the expression of ABCB1 by transcriptional regulation (indirect).
  Evidence (PMID 10029407; Homo sapiens): p53 transcriptionally activates expression of the genes encoding epidermal growth factor receptor, matrix metalloproteinase (MMP)-2, cathepsin D, and thrombospondin-1 but represses expression of the genes encoding basic fibroblast growth factor and multidrug resistance-1.
29. UHRF1 (E3 ubiquitin-protein ligase UHRF1) represses the expression of ABCB1 by transcriptional regulation (indirect).
  Evidence (PMID 20037778; Homo sapiens, MCF-7/adr cell): we find UHRF1 plays an important role in inhibiting MDR1 promoter activity by directly binding to the MDR1 promoter. Overexpression of UHRF1 in NCI/ADR-RES cells can induce deacetylation of histones H3 and H4 on the MDR1 promoter, which is facilitated by recruitment of HDAC1 to the MDR1 promoter.
30. YBX1 (Y-box-binding protein 1) represses the expression of ABCB1 by transcriptional regulation (indirect).
  Evidence (PMID 17072343; Homo sapiens, ovary cancer cell): YB-1 knockdown by siRNA upregulated 344 genes, including MDR1, thymidylate synthetase, S100 calcium binding protein and cyclin B, and downregulated 534 genes, including CXCR4, N-myc downstream regulated gene 1, E-cadherin and phospholipase C.